ammonia oxidation IV (autotrophic ammonia oxidizers)

Organisms with evidence: Nitrosomonas europaea, Methylococcus capsulatus str. Bath, Shewanella oneidensis MR-1, Methylococcus capsulatus
Source: MetaCyc
The source copy stores no step order; order and directions below are inferred from shared metabolites.

Reaction steps:
1. 2 reduced cytochrome cm552 [out] + a ubiquinone + 2 H+ => 2 oxidized cytochrome cm552 [out] + an ubiquinol (RXN-21454)
   enzyme: ubiquinol-cytochrome-c reductase, gene not recorded
   follows step 2
2. a reduced cytochrome c554 + an oxidized cytochrome cm552 => an oxidized cytochrome c554 + a reduced cytochrome cm552 (RXN-13572)
   enzyme: cytochrome c554 [Nitrosomonas europaea], encoded by cycA1 (NE2337)
3. a reduced unknown electron carrier + ammonia + oxygen => H2O + hydroxylamine + an oxidized unknown electron carrier (EC 1.14.99.39; AMONITRO-RXN)
   enzyme: ammonia monooxygenase, gene not recorded (protein ammonia monooxygenase α subunit + ammonia monooxygenase β subunit); activated by Cu2+ (allosteric); inhibited by allylthiourea, diethyldithiocarbamate
   enzyme: ammonia monooxygenase [Methylococcus capsulatus], encoded by pmoC (P97047) + pmoB (MCA1796) + pmoA (MCA1797)
   enzyme: ammonia monooxygenase [Nitrosomonas europaea], encoded by amoC2 (Q82T63) + amoB2 (NE0943) + amoA2 (NE0944); cofactors: Zn2+, Cu2+, Fe2+; inhibited by nitrapyrin, hydrogen cyanide (competitive), acetylene (competitive), allylthiourea, carbon disulfide, xanthate
4. 4 oxidized c-type cytochrome [out] + H2O + hydroxylamine => 4 reduced c-type cytochrome [out] + 5 H+ + nitrite (EC 1.7.2.6; HAONITRO-RXN)
   enzyme: cytochrome P460 [Nitrosomonas europaea], encoded by cytL (Q50927)
   enzyme: hydroxylamine reductase [Shewanella oneidensis], encoded by otr (Q8E9W8); located in periplasm (sensu Gram-negative Bacteria)
   enzyme: hydroxylamine oxidoreductase [Nitrosomonas europaea], encoded by haoA3 (NE2044); activated by atabrine, p-hydroxymercuribenzoate; inhibited by hydrazine (competitive), allylthiourea, diethyldithiocarbamate, 2,2'-dipyridyl, salicylaldoxime, o-phenanthroline; located in cytosol
   enzyme: cytochrome P460, gene not recorded (protein cytochrome P460 monomer); activated by hydrogen cyanide, phenazine methosulfate, 8-hydroxyquinoline (allosteric)
   enzyme: hydroxylamine oxidoreductase [Methylococcus capsulatus], encoded by cytL (O87646)

Genes (10): cycA1, pmoC, pmoB, pmoA, amoC2, amoB2, amoA2, cytL, otr, haoA3

Identifier: PWY-7082
Pathway class: Ammonia Oxidation; Chemoautotrophic Energy Metabolism
Sub-pathways: ammonia oxidation I (aerobic)
Expected taxonomic range: Nitrosomonas; Nitrosococcus; Nitrosospira
